Model of mechanism of action of MLP
Mulberry leaf polyphenols delay aging and regulate fat metabolism via the germline signaling pathway in Caenorhabditis elegans. Shanqing Zheng, et al. Age (Dordr). 2014 Dec;36(6):9719. PMC4199944, Fig. 6

Automatic matches of the figure's words to Caenorhabditis elegans gene names (unchecked): daf-16, daf-12, nhr-80, pha-4, skn-1, sod-3, fat-6, fard-1, gst-4, lipl-4
